Gene cluster studied by experiment.
Organism: Microbulbifer thermotolerans
Genome: AB516430, 932-22419
Loci: BAK08901.1-BAK08910.1
Evidence: enzyme activity assay, analysis of reaction products
PMID: 20686828

Genes in order:

BAK08901.1, 933-1529 (-): hypothetical protein
BAK08902.1, 1900-3741 (+): conserved hypothetical protein
BAK08903.1, 4306-7833 (+): CAZyme, CBM6 + CBM6 + GH86 + GH86
BAK08904.1, 8847-10556 (+): CAZyme, GH82 + GH82
BAK08905.1, 10634-14143 (-): transporter, TC 1.B.14.12.2
BAK08906.1, 14581-15552 (+): signal transduction protein, PfkB
BAK08907.1, 15692-16411 (-): hypothetical protein
BAK08908.1, 16429-17982 (-): putative tryptophan halogenase
BAK08909.1, 18072-20876 (-): transporter, TC 1.B.14.12.1
BAK08910.1, 21118-22419 (+): CAZyme, GH16_16 + CBM6

Together, these records describe galactan degradation locus of Microbulbifer thermotolerans (PUL0393).